MNXR109370: methylenediurea aminohydrolase

Reaction: CO2 + N-(hydroxymethyl)urea + 2 NH4(+) = 2 H(+) + methylenediurea + 2 H2O
Mass and charge balanced.
EC numbers: 3.5.3.21 (Transferred entry: 3.5.1.141)

The same reaction in each source database:
- KEGG R05169 (methylenediurea aminohydrolase): Methylenediurea + 2 H2O <=> N-(Hydroxymethyl)urea + CO2 + 2 Ammonia
- MetaCyc 3.5.3.21-RXN: 2 H+ + methylenediurea + 2 H2O = N-(hydroxymethyl)urea + 2 ammonium + CO2
- Rhea 15929: methylenediurea + 2 H2O + 2 H(+) = urea + formaldehyde + 2 NH4(+) + CO2
- ModelSEED rxn03505 (Methylenediurea aminohydrolase; R05169; methylenediurea aminohydrolase; methylenediurea deaminase; methylenediurease): 2 H2O + 2 H+ + Methylenediurea = CO2 + 2 NH3 + N-(Hydroxymethyl)urea
- ModelSEED rxn43207: 2 H2O + 2 H+ + Methylenediurea = CO2 + N-(Hydroxymethyl)urea + 2 NH4+
